Reaction: 1-9,12-octadecadienoyl-2-9-octadecenoyl-sn-glycerol-3-phosphate (MNXM1093565) + choline (MNXM90) = Phosphatidylcholine(18:2(9Z,12Z)/18:1(9Z)) (MNXM1093782) + H2O (WATER)
Not balanced or not checked.
Compounds:
- 1-9,12-octadecadienoyl-2-9-octadecenoyl-sn-glycerol-3-phosphate (MNXM1093565; biggM:pa182n61819Z)
- choline (MNXM90; chebi:15354), C5H14NO, charge 1, SMILES C[N+](C)(C)CCO
- Phosphatidylcholine(18:2(9Z,12Z)/18:1(9Z)) (MNXM1093782; biggM:pc182n61819Z)
- H2O (WATER; mnx:WATER), H2O, charge 0, SMILES [H]O[H]

The same reaction in each source database:
- BiGG: Choline C5H14NO + H+ + 1-9,12-octadecadienoyl-2-9-octadecenoyl-sn-glycerol-3-phosphate = H2O H2O + Phosphatidylcholine(18:2(9Z,12Z)/18:1(9Z))

Names: Phospholipase D (18:2(9Z,12Z)/18:1(9Z)) (phosphatidylcholine)

Source identifiers: BiGG PLDPC_LNA_OLE_c
MetaNetX MNXR162133
